A drug

[Properties]
  Formula: C31H41BrFNO3
  Exact mass: 573.2254
  Mol weight: 574.5645

[Efficacy]
  Antipsychotic, Dopamine D2 receptor antagonist

[Targets]
  DRD2

[Pathways of the targets]
  Neuroactive ligand-receptor interaction (hsa04080)
  Dopaminergic synapse (hsa04728)

[Metabolism]
  Enzyme: CYP3A4

[Interactions]
  Drug interaction

[Class]
  Neuropsychiatric agent
  DG01478  Dopamine antagonist
  DG01474  Dopamine D2-receptor antagonist
  DG03200  Antipsychotic agent
  DG01940  Butyrophenone derivative
  Metabolizing enzyme substrate
  DG01633  CYP3A/CYP3A4 substrate
  DG02913  CYP3A4 substrate

Name of this drug: Bromperidol decanoate (USAN)
KEGG drug D02626

[Classification]
  Anatomical Therapeutic Chemical (ATC) classification > N NERVOUS SYSTEM > N05 PSYCHOLEPTICS > N05A ANTIPSYCHOTICS > N05AD Butyrophenone derivatives > N05AD06 Bromperidol
  Drug groups > Neuropsychiatric agent > DG01478  Dopamine antagonist > DG01474  Dopamine D2-receptor antagonist > DG00890  Bromperidol
  Drug groups > Neuropsychiatric agent > DG03200  Antipsychotic agent > DG01940  Butyrophenone derivative > DG00890  Bromperidol
  Drug groups > Metabolizing enzyme substrate > DG01633  CYP3A/CYP3A4 substrate > DG02913  CYP3A4 substrate > DG00890  Bromperidol
  Target-based classification of drugs > G Protein-coupled receptors > Rhodopsin family > Dopamine > DRD2
  Drug metabolizing enzymes and transporters [br08309.html] > Drug metabolizing enzymes

[Comment]
  Butyrophenone derivative
  ATC code: N05AD06
  Chemical structure group: DG00890
  Product (DG00890): D01101<JP>

[Cross-references]
  CAS: 75067-66-2
  PubChem: 17396796
  ChEMBL: CHEMBL2106135
  LigandBox: D02626
  NIKKAJI: J11.644K
